MNXR119040: reaction in the MetaNetX namespace

Reaction: a rhodoquinol = a rhodoquinone + 2 e(-)
Not balanced or not checked.
Compounds:
- a rhodoquinol (MNXM148016; metacycM:Rhodoquinols), C13H18NO3*, charge 0, SMILES [*]C/C(C)=C/CC1=C(O)C(OC)=C(N)C(O)=C1C
- a rhodoquinone (MNXM148017; metacycM:Rhodoquinones), C13H16NO3*, charge 0, SMILES [*]C/C(C)=C/CC1=C(C)C(=O)C(N)=C(OC)C1=O
- e(-) (MNXM861; chebi:10545)

The same reaction in each source database:
- MetaCyc RXN-14962: a rhodoquinone + 2 H+ + 2 E- => a rhodoquinol
- ModelSEED rxn43466: 2 H+ + 2 e- + Rhodoquinones = Rhodoquinols
